4-chloro-N-(2-((5-trifluoromethyl-2-pyridyl)sulfonyl)ethyl)benzamide
organism not stated, Comparative Toxicogenomics Database, MeSH C547957

Interactions in context:
- 4-chloro-N-(2-((5-trifluoromethyl-2-pyridyl)sulfonyl)ethyl)benzamide binds to and results in decreased activity of PPARD protein (PMID 20516370)
